Glycan: (Gal)1 (LRha)2
KEGG glycan G09757

Properties:
  Mass: 472.4
  Composition: (Gal)1 (LRha)2

Cross-references:
  CCSD
  :
  22246
  23230
  26418
  43315
  GlyTouCan:
  G40134BF
  JCGGDB:
  JCGG-STR014933
